TGFBR1 (transforming growth factor beta receptor 1)
Homo sapiens, PhosphoSitePlus regulatory sites

Protein type: EC 2.7.11.30; KINASE; Kinase, protein; Membrane protein, integral; Protein kinase, Ser/Thr (receptor); Protein kinase, TKL; Receptor, misc.
UniProt: P36897

Modified sites with a known effect (7):
- S165 phosphorylation: VPNEEDPsLDRPFIS | function: activity, induced | process: signaling pathway regulation | note: TGFBR1 receptor activation induced; TGFbeta signaling | PMID 38360757
- S172 phosphorylation: SLDRPFIsEGTTLKD | process: cell growth, altered | PMID 8576253
- T176 phosphorylation: PFISEGTtLKDLIYD | domain TGF_beta_GS | process: cell growth, altered | PMID 8576253
- K178 ubiquitylation: ISEGTTLkDLIYDMT | domain TGF_beta_GS | function: intracellular localization | process: cell cycle regulation; carcinogenesis, induced; transcription, induced | note: tumor cell invasion by inducing genes T?RI, Snail1, and matrix metallopeptidase 2 (MMP2) | PMID 25622187
- Y182 phosphorylation: TTLKDLIyDMTTSGS | domain TGF_beta_GS | function: molecular association, regulation | protein binding: Src (induced) | note: src autophosphorylation induced | PMID 36378749
- T200 phosphorylation: LPLLVQRtIARTIVL | domain TGF_beta_GS | function: molecular association, regulation; phosphorylation; enzymatic activity, induced | process: cell differentiation, induced; signaling pathway regulation | protein binding: FKBP12 (disrupted) | note: TGFBR I-SMAD pathway ; T200V mutation prevented ligand-induced phosphorylation at other residues | PMID 23290522; 7774578
- T204 phosphorylation: VQRTIARtIVLQESI | function: activity, induced; phosphorylation; enzymatic activity, induced | process: cell growth, induced; transcription, induced | note: Induce transcription of SBE4; Induce phosphorylation of SMAD2/3; constitutively active mutant T204D | PMID 18625725; 29467918; 33051597; 7774578
